Two metabolic models used for fitting of 13C multiplet data of Fig
13C NMR isotopomer analysis reveals a connection between pyruvate cycling and glucose-stimulated insulin secretion (GSIS). Danhong Lu, et al. Proc Natl Acad Sci U S A. 2002 Mar 5;99(5):2708-2713. PMC122412, Figure 3

Two metabolic models used for fitting of 13C multiplet data of Fig. . (A) A single pyruvate pool feeds both PDH and PC. Any pyruvate derived from the TCA cycle via a catabolic decarboxylation pathway also randomly mixes with [U-13C3]pyruvate coming from [U-13C6]glucose. (B) The pyruvate pool involved in cycling with TCA cycle intermediates is sequestered in a compartment that does not allow full equilibration with [U-13C3]pyruvate coming from [U-13C6]glucose.

Automatic matches of the figure's words to Homo sapiens gene names (unchecked): PDHA2, DLD, PC, PDHA1, PDHB, DLAT, PDHX
